HDGF: innate immunity interactions
Curated in InnateDB. Organism: Homo sapiens.

- Ubiquitination reaction involving HDGF and UBB (ubiquitination reaction). ubiquitinase assay, T cell, T-lymphocyte cell line, PMID 24816145